Organism: Arabidopsis thaliana
EC: 1.1.1.193;3.2.2.-

## Reactions catalysed
5-Amino-6-(5'-phospho-D-ribitylamino)uracil + NADP <= 5-Amino-6-(5'-phosphoribosylamino)uracil + NADPH + Hydrogen Ion

## Function
Pyrimidine reductase involved in the riboflavin biosynthesis pathway. Has also a non-functional N-terminal deaminase domain that lacks the catalytically essential zinc-binding residues.

Enzyme or complex: 5-amino-6-(5-phosphoribosylamino)uracil reductase (Riboflavin biosynthesis protein PYRR, chloroplastic, PYRR, UniProt Q9STY4)